Reaction: NAD+ + 3-Ethylmalate <-> NADH + H+ + CO2 + 2-Oxopentanoate (SABIO-RK)

Escherichia coli: 3-isopropylmalate dehydrogenase (EC 1.1.1.85), leuB (P30125). Source: Purification, catalytic properties and thermostability of 3-isopropylmalate dehydrogenase from Escherichia coli (PMID 9003442).
  3-Ethylmalate + NAD+ => H+ + 2-Oxopentanoate + NADH + CO2; activated by K+; cofactor Mn2+; recombinant; 40 °C; Km(3-Ethylmalate) 9e-05 M, concentration(Mn2+) 0.0002 M, concentration(3-Ethylmalate) 0 to 0.0004 M, kcat/Km(3-Ethylmalate) 7.47e+05 M^-1 s^-1, concentration(K+) 0.3 M, concentration(NAD+) 0.0008 M, kcat 70 s^-1